ic_1306: Valine, Leucine, and Isoleucine Metabolism
Organism: Escherichia coli CFT073
16 reactions and 15 genes.

1. Dihydroxy-acid dehydratase (2,3-dihydroxy-3-methylbutanoate) (DHAD1), EC 4.2.1.9
   (R)-2,3-Dihydroxy-3-methylbutanoate -> 3-Methyl-2-oxobutanoate + H2O  (cytosol)
   Genes: C_RS22145

2. 2-isopropylmalate synthase (IPPS), EC 2.3.3.13
   3-Methyl-2-oxobutanoate + Acetyl-CoA + H2O -> 3-Carboxy-3-hydroxy-4-methylpentanoate + CoA + H+  (cytosol)
   Genes: C_RS00420

3. 2-isopropylmalate hydratase (IPPMIb), EC 4.2.1.33
   2-Isopropylmaleate + H2O <-> 3-Carboxy-3-hydroxy-4-methylpentanoate  (cytosol)
   Genes: C_RS00405 and C_RS00410

4. Valine transaminase (VALTA), EC 2.6.1.42, 2.6.1.6
   2-Oxoglutarate + L-Valine <-> 3-Methyl-2-oxobutanoate + L-Glutamate  (cytosol)
   Genes: C_RS22140

5. Valine-pyruvate aminotransferase (VPAMTr_copy1), EC 2.6.1.66
   3-Methyl-2-oxobutanoate + L-Alanine <-> Pyruvate + L-Valine  (cytosol)
   Genes: C_RS20755

6. 2-aceto-2-hydroxybutanoate synthase (ACHBS), EC 2.2.1.6
   2-Oxobutanoate + H+ + Pyruvate -> (S)-2-Aceto-2-hydroxybutanoate + CO2  (cytosol)
   Genes: (C_RS21665 and C_RS21670) or (C_RS00435 and C_RS00440)

7. Ketol-acid reductoisomerase (2-Acetolactate) (KARA2), EC 1.1.1.86
   (S)-2-Aceto-2-hydroxybutanoate + H+ + NADPH <-> (R)-2,3-Dihydroxy-3-methylpentanoate + NADP+  (cytosol)
   Genes: ilvC

8. Dihydroxy-acid dehydratase (2,3-dihydroxy-3-methylpentanoate) (DHAD2), EC 4.2.1.9
   (R)-2,3-Dihydroxy-3-methylpentanoate -> (S)-3-Methyl-2-oxopentanoate + H2O  (cytosol)
   Genes: C_RS22145

9. Isoleucine transaminase (ILETA), EC 2.6.1.42
   2-Oxoglutarate + L-Isoleucine <-> (S)-3-Methyl-2-oxopentanoate + L-Glutamate  (cytosol)
   Genes: C_RS22140

10. Leucine transaminase (irreversible) (LEUTAi), EC 2.6.1.42, 2.6.1.6, 2.6.1.67
   4-Methyl-2-oxopentanoate + L-Glutamate -> 2-Oxoglutarate + L-Leucine  (cytosol)
   Genes: C_RS22140 or C_RS23830

11. Acetolactate synthase (ACLS), EC 2.2.1.6
   H+ + 2 Pyruvate -> (S)-2-Acetolactate + CO2  (cytosol)
   Genes: (C_RS21665 and C_RS21670) or (C_RS00435 and C_RS00440)

12. Ketol-acid reductoisomerase (2,3-dihydroxy-3-methylbutanoate) (KARA1), EC 1.1.1.86, 1.1.1.383
   (R)-2,3-Dihydroxy-3-methylbutanoate + NADP+ <-> (S)-2-Acetolactate + H+ + NADPH  (cytosol)
   Genes: ilvC

13. 3-isopropylmalate dehydrogenase (IPMD), EC 1.1.1.85
   3-Carboxy-2-hydroxy-4-methylpentanoate + NAD+ -> 3-Carboxy-4-methyl-2-oxopentanoate + H+ + NADH  (cytosol)
   Genes: C_RS00415

14. 2-Oxo-4-methyl-3-carboxypentanoate decarboxylation (OMCDC), EC 1.1.1.85
   3-Carboxy-4-methyl-2-oxopentanoate + H+ -> 4-Methyl-2-oxopentanoate + CO2  (cytosol)
   Genes: none (spontaneous)

15. 3-isopropylmalate dehydratase (IPPMIa), EC 4.2.1.33
   3-Carboxy-2-hydroxy-4-methylpentanoate <-> 2-Isopropylmaleate + H2O  (cytosol)
   Genes: C_RS00405 and C_RS00410

16. L-threonine deaminase (THRD_L), EC 4.3.1.19
   L-Threonine -> 2-Oxobutanoate + Ammonium  (cytosol)
   Genes: C_RS18390 or C_RS22150